Target: S100A13
Organism: Homo sapiens
Identifier: Q99584
Protein name: Protein S100-A13

Regulation collected from pathway and interaction resources:
AR (Androgen receptor) regulates transcription of S100A13 [HTRIdb; PMID 20610535]
E2F4 (Transcription factor E2F4) regulates transcription of S100A13 [HOCOMOCO, HTRIdb, JASPAR, PAZAR, DoRothEA confidence C; PMID 17531812]
PBRM1 (Protein polybromo-1) induces transcription of S100A13 [SIGNOR; PMID 15601824]
Binding partners, no direction known: FGF1 [HINT, HPRD, SPIKE; PMID 11432880, 20220137, 9712836, 16189514]; IL1A [HINT, HPRD, InnateDB, SPIKE; PMID 12746488, 21270123, 16189514]; PHYHIP [HPRD, SPIKE; PMID 16169070]; SYT1 [HINT, HPRD; PMID 11432880, 19284995, 20220137, 12135982, 9712836]

Intercellular roles and location: extracellular, intracellular, ligand, ligand regulator, secreted